Candidate Homo sapiens genes, from OCR of the figure and alias matching: LDLR, EGFR, BIK, AMPH, EHD2, GIP, STAM, VPS36, CHM, KEL, PTS, PEX7, PEX6, PEX16, PEX3, PEX26, PEX2, PEX10, PEX12, PEX19, PXMP2, MPV17, PXMP4, PHYH, CAT, PRDX1, AGPS, AMACR, EPHX2, DBP, BAAT, ACAA1, GSTK1, MVK, PMVK, XDH, NUDT7, NUDT19, PECR, MLYCD, CROT, DAO, DDO, AGT, PIPOX, HMGCL, PAOX, DHRS4, TRA, EGF, SRF, GRB2, CHL1, JUN, TRAF2, FAS, DAXX, MAX, TAB2, CD14, NLK

Caption: Annotated KEGG pathway of Endocytosis (A), Peroxisome (B) and MAPK signaling pathways (C) about differentially expressed genes. Genes in blue frames with red borders were up-regulated, genes in blue frames with yellow borders were down-regulated and genes in blue frames with sky-blue borders were simultaneously up-regulated and down-regulated.
Paper: Transcriptomic analysis of Bursaphelenchus xylophilus treated by a potential phytonematicide, punicalagin. Qun-Qun Guo, et al. J Nematol. 2020;52:e2020-01. PMC7265888, AF2
Pathway figure: Annotated KEGG pathway of Endocytosis (A), Peroxisome (B) and MAPK signaling pathways (C) about differentially expressed genes
